Pathway figure: Signaling network analysis using Ingenuity Pathway Analysis software involving microRNAs identified from the study indicating the integral role of Akt1-regulated microRNAs in cell survival, proliferation and growth in the early stage PCa
Paper: Modulation in the microRNA repertoire is responsible for the stage-specific effects of Akt suppression on murine neuroendocrine prostate cancer. Abdulrahman Alwhaibi, et al. Heliyon. 2018 Sep;4(9):e00796. PMC6143703, F5
